TDRKH: innate immunity interactions
Curated in InnateDB. Organism: Homo sapiens.

- RNF2 interacts with TDRKH (physical association). anti bait coimmunoprecipitation, epithelial cell, prostate gland, PMID 24457600; affinity chromatography technology, PMID 24457600